# SIGIRR
Organism: Homo sapiens
Identifier: Q6IA17
Protein name: Single Ig IL-1-related receptor

Regulation collected from pathway and interaction resources:
1. IL1F10 (Interleukin-1 family member 10) acts on SIGIRR [ICELLNET; PMID 22315422, 31387327]
2. IRAK1 (Interleukin-1 receptor-associated kinase 1) acts on SIGIRR [HINT, HPRD, InnateDB, PhosphoPoint; PMID 12925853, 15866876]
3. GSK3B (Glycogen synthase kinase-3 beta) inhibits SIGIRR [PhosphoSite, SIGNOR, Sparser; PMID 33400290]
4. IL1B (Interleukin-1 beta) acts on SIGIRR [CellTalkDB; PMID 14715412]
5. IL37 (Interleukin-37) activates SIGIRR [Cellinker, scConnect; PMID 25729923]
6. SP1 (Transcription factor Sp1) induces transcription of SIGIRR [ExTRI, JASPAR, TRRUST, DoRothEA confidence A; PMID 21077278, 24821721]
7. Phosphorylation at Thr372 by GSK3B [PhosphoSite, SIGNOR, Sparser; PMID 33400290]
8. Binding partners, no direction known: ENO2 [HPRD, SPIKE; PMID 16169070, 17145710]; IL1R1 [HPRD, InnateDB; PMID 12925853, 15866876]; RPN1 [HPRD, SPIKE; PMID 16169070, 17145710]; SIGIRR [HPRD, InnateDB; PMID 12925853]; TLR4 [HINT, HPRD, InnateDB; PMID 12925853, 15866876]; TRAF6 [HINT, HPRD, InnateDB; PMID 12925853, 15866876]

Intercellular roles and location: cell surface, cell surface ligand, extracellular, intracellular, plasma membrane, plasma membrane transmembrane, receptor, transmembrane, transmembrane predicted